BTK (Homo sapiens): relations recorded in PhosphoSitePlus

BTK changes the state of PLCG2 [PMID 1550550, 2011584, 11606584, 12181444, 12780340, 12952950 and 40 more]; TIRAP [PMID 12724322, 12810683, 16415872, 16439361, 17161867, 18070880 and 3 more].
BTK controls phosphorylation of BMX [PMID 12573241]; DDX41 [PMID 25704810, 25814448, 37467105]; G3BP1 [PMID 35798143]; GTF2I [PMID 9012831, 9837922, 11313464, 11373296, 11934902, 15664986 and 5 more]; IKZF1 [PMID 23977012]; ITK [PMID 12573241, 31196981]; NFKBIA [PMID 12167702, 12909638, 30887112]; PLCG2 [PMID 11606584, 12181444, 12780340, 12952950, 14656219, 15144186 and 37 more]; TEC [PMID 12573241, 19369195]; TIRAP [PMID 16439361, 18070880, 24840642, 35379857]; TP53 [PMID 1406679, 8327466, 9363941, 9733515, 9843217, 9925639 and 381 more].
BTK has its phosphorylation controlled by ABL1 [PMID 8630736, 9188445, 9326643, 10051622, 12445832, 12573241 and 36 more]; AKT1 [PMID 23754751]; ITK [PMID 8630736, 9188445, 9326643, 10051622, 12445832, 12573241 and 36 more]; LYN [PMID 7518558, 8629002, 8630736, 8947047, 9188445, 9326643 and 51 more]; SYK [PMID 7518558, 8629002, 8630736, 9188445, 9326643, 10051622 and 32 more]; TEC [PMID 8630736, 9188445, 9326643, 10051622, 12445832, 12573241 and 36 more].
BTK has its state changed by LYN [PMID 1374684, 1381348, 2466336, 2833705, 7518558, 7543144 and 185 more]; SYK [PMID 1374684, 1381348, 1708307, 2466336, 2833705, 7518558 and 166 more].